Pathway figure: Significance of selenium in cancer stem cell metabolism
Paper: The regulation of pathways of inflammation and resolution in immune cells and cancer stem cells by selenium. Bastihalli T. Diwakar, et al. Adv Cancer Res. ;136:153-172. PMC5852671, F3
Automatic matches of the figure's words to Homo sapiens gene names (unchecked): TIGAR, ATM, SCO2, CITED2

Caption: Significance of selenium in cancer stem cell metabolism. CSCs generally display glycolytic metabolic phenotype selectively coupled with TCA cycle and OXPHOS to generate energy and cellular components (amino acids and lipids) to support their stemness. Metabolically-active CSCs generate ROS, which is compensated by production of antioxidants, including GSH, NADPH derived from the pentose phosphate pathway. Selenoproteins through their redox gatekeeper functions can effectively modulate redox homeostasis. Selenium treatment of CSCs activate ATM kinase, which in turn activates p53 leading to metabolic reprogramming. p53 targets pathways via TIGAR-mediated glycolytic arrest, Sco2-mediated potentiation of OXPHOS, and Gls2-mediated regulation of glutamine metabolism to ultimately exacerbate ROS production to activate pathways of apoptosis. Selenium-mediated eicosanoid class switching leads to the production of PGJ2 as an adaptive response for protection against ROS, which is mediated through PPARγ that transcriptionally represses STAT5a to effectively inhibit downstream target genes, HIF2α and CITED2, known for maintenance of CSC quiescence, as in CML LSCs.
